Organism: Mammalia
Source: CORUM
Cell line: COS1 cells
Purification: anti tag coimmunoprecipitation
Reference: PMID 15983046

Subunits (3):
- Cul3: Cullin-3
- Klhl41: Kelch-like protein 41
- Rbx1: Protein Rbx1

Complex: Ubiquitin E3 ligase (Cul3, Klhl41, Rbx1)
Functions: cullin-RING ubiquitin ligase complex
